Organism: Homo sapiens

Receptors in cell-cell communication lists:
1. EGFR (Epidermal growth factor receptor): listed by Baccin 2019 (via LIANA), CellCall (via LIANA), CellChatDB (via LIANA), CellChatDB v2, CellPhoneDB v5, CellTalkDB, ConnectomeDB2025, EMBRACE (via LIANA), Guide to Pharmacology (via LIANA), ICELLNET (via LIANA), ICELLNET v2, Kirouac 2010 (via LIANA), LRdb, NicheNet v1, NicheNet v2, OmniPath ligrecextra, Pavlicev 2017, Qiao 2014, Ramilowski 2015, Raredon 2019, connectomeDB2020, iTALK; EGF signalling; secreted signaling; KEGG: hsa04012; Signaling by Transforming growth factor; ligand-receptor; Growth factor: EGFR family; secreted ligand; literature supported; stimulation; growth factor; EGF; PMID 27635238, 3018723, 12297049, 16585207, 28988771, 34991250, 34846302, 24658140, 10209155, 8663070, 25402006, 10775655, 23155381, 12648464, 31980649, 17145710, 21722395, 23331499
2. ERBB4 (Receptor tyrosine-protein kinase erbB-4): listed by Baccin 2019 (via LIANA), CellCall (via LIANA), CellTalkDB, ConnectomeDB2025, EMBRACE (via LIANA), ICELLNET v2, LIANA consensus, LRdb, NicheNet v1, NicheNet v2, OmniPath ligrecextra, Qiao 2014, Ramilowski 2015, connectomeDB2020, iTALK; Growth factor: EGFR family; secreted ligand; literature supported; predicted; growth factor; PMID 10918572
3. ERBB2 (Receptor tyrosine-protein kinase erbB-2): listed by Baccin 2019 (via LIANA), CellCall (via LIANA), CellTalkDB, ConnectomeDB2025, EMBRACE (via LIANA), ICELLNET v2, LRdb, NicheNet v1, NicheNet v2, OmniPath ligrecextra, Qiao 2014, Ramilowski 2015, connectomeDB2020, iTALK; Growth factor: EGFR family; secreted ligand; literature supported; predicted; stimulation; growth factor; PMID 10918572, 16843263
4. ERBB3 (Receptor tyrosine-protein kinase erbB-3): listed by CellCall (via LIANA), CellTalkDB, EMBRACE (via LIANA), LIANA consensus, LRdb, NicheNet v2, OmniPath ligrecextra, Ramilowski 2015, iTALK; putative; growth factor; PMID 32196115
5. EGFR+ERBB2: listed by CellChatDB (via LIANA), CellChatDB v2, Cellinker (via LIANA), LIANA consensus, OmniPath ligrecextra; EGF signalling; secreted signaling; KEGG: hsa04012; PMID 12297049, 3018723
6. PTPRD (Receptor-type tyrosine-protein phosphatase delta): listed by Cellinker (via LIANA), LIANA consensus, NicheNet v2
7. ADAM17 (Disintegrin and metalloproteinase domain-containing protein 17): listed by Cellinker (via LIANA), NicheNet v2
8. CNIH1 (Protein cornichon homolog 1): listed by Cellinker (via LIANA)
9. DLG1 (MAGUK scaffold protein DLG1): listed by NicheNet v1; predicted
10. FOLR1 (Folate receptor alpha): listed by NicheNet v1; predicted
11. GRIA1 (Glutamate receptor 1): listed by NicheNet v1; predicted
12. NKD2 (Protein naked cuticle homolog 2): listed by Cellinker (via LIANA)

Ligand: TGFA
Protein name: Protransforming growth factor alpha